MIBiG BGC0001613: harzianum B

Organism: Trichoderma hypoxylon (NCBI taxon 1888172)
Biosynthetic class: terpene
Locus: MF504019.1
Annotation: completeness unknown, quality questionable, entry retired (Reference sequence contains only a single gene).

Compounds
- harzianum B

References: PMID 29557773